SMARCC2 (SWI/SNF related BAF chromatin remodeling complex subunit C2)
Homo sapiens, OmniPath curated transcription factor targets

Targets, with the resources that list them (29):
- USP20 (ubiquitin specific peptidase 20): ENCODE-distal
- TMEM255B (transmembrane protein 255B): ENCODE-distal
- FADS3 (fatty acid desaturase 3): ENCODE-distal
- PTPN7 (protein tyrosine phosphatase non-receptor type 7): ENCODE-distal
- HSH2D (hematopoietic SH2 domain containing): ENCODE-distal
- CCT5 (chaperonin containing TCP1 subunit 5): ENCODE-proximal
- GPR132 (G protein-coupled receptor 132): ENCODE-distal
- SORT1 (sortilin 1): ENCODE-distal
- ATPSCKMT (ATP synthase c subunit lysine N-methyltransferase): ENCODE-proximal
- SCN8A (sodium voltage-gated channel alpha subunit 8): ENCODE-distal
- RAB3IL1 (RAB3A interacting protein like 1): ENCODE-distal
- CD53 (CD53 molecule): ENCODE-distal
- MPHOSPH6 (M-phase phosphoprotein 6): ENCODE-distal
- MYO16 (myosin XVI): ENCODE-distal
- ANKRD30BL (ankyrin repeat domain 30B like): ENCODE-proximal
- ERBB3 (erb-b2 receptor tyrosine kinase 3): ENCODE-distal
- PALS2 (protein associated with LIN7 2, MAGUK p55 family member): ENCODE-distal
- NOP53 (NOP53 ribosome biogenesis factor): ENCODE-distal
- LRPPRC (leucine rich pentatricopeptide repeat containing): ENCODE-distal
- TKFC (triokinase and FMN cyclase): ENCODE-distal
- SLC4A8 (solute carrier family 4 member 8): ENCODE-distal
- SLC39A5 (solute carrier family 39 member 5): ENCODE-distal
- NOTCH3 (notch receptor 3): ENCODE-distal
- FNBP1 (formin binding protein 1): ENCODE-distal
- STAR (steroidogenic acute regulatory protein): ENCODE-distal
- CLEC17A (C-type lectin domain containing 17A): ENCODE-distal
- RIPOR3 (RIPOR family member 3): ENCODE-distal
- EBI3 (Epstein-Barr virus induced 3): ENCODE-distal
- PCDHB5 (protocadherin beta 5): ENCODE-distal
